ModelSEED model template for mycobacteria. Each reaction is followed by the functional roles that bring it into a model.

NAD + 2 L-Ascorbate <=> NADH + 3 H+ + 2 Ascorbate radical (rxn00071; conditional)
O2 + 2 L-Ascorbate + 2 H+ <=> 2 H2O + 2 Dehydroascorbate (rxn00028; conditional)
  requires: L-ascorbate oxidase (EC 1.10.3.3)
2 GSH + Dehydroascorbate <=> L-Ascorbate + H+ + Oxidized glutathione (rxn00821; conditional)
  requires: glutathione dehydrogenase (ascorbate) (EC 1.8.5.1)
H2O2 + L-Ascorbate + H+ <=> 2 H2O + Dehydroascorbate (rxn00444; conditional)
  requires: L-ascorbate peroxidase (EC 1.11.1.11)
H2O + Dehydroascorbate <=> H+ + 2,3-Dioxo-L-gulonate (rxn03275; conditional)
GDP-mannose <=> GDP-L-galactose (rxn00643; conditional)
Phosphate + GDP-L-galactose <=> GDP + H+ + L-Galactose 1-phosphate (rxn07493; conditional)
H2O + L-Galactose 1-phosphate <=> Phosphate + L-Galactose (rxn07489; conditional)
NAD + L-Galactose <=> NADH + H+ + L-Galactono-1,4-lactone (rxn07490; conditional)
  requires: D-threo-aldose 1-dehydrogenase (EC 1.1.1.122)
2 Cytochrome c3+ + L-Galactono-1,4-lactone <=> L-Ascorbate + H+ + 2 Cytochrome c2+ (rxn00443; conditional)
H2O + O2 + L-Ascorbate <=> 2 H+ + Oxalate + Threonate (rxn00448; conditional)
  requires: ascorbate 2,3-dioxygenase (EC 1.13.11.13)
NAD + Threonate <=> NADH + H+ + 3-Dehydro-L-threonate (rxn02651; conditional)
  requires: L-threonate 3-dehydrogenase (EC 1.1.1.129)
O2 + L-Inositol => H2O + H+ + Glucuronate (rxn00880; conditional)
  requires: Inositol oxygenase (EC 1.13.99.1)
NAD + L-Arabinose <=> NADH + H+ + L-Arabinono-1,4-lactone (rxn01289; conditional)
  requires: L-arabinose 1-dehydrogenase (EC 1.1.1.46)
H2O + L-Arabinono-1,4-lactone => H+ + L-Arabinonate (rxn01830; conditional)
  requires: L-arabinolactonase (EC 3.1.1.15)
L-Arabinonate => H2O + 2-Dehydro-3-deoxy-D-pentonate (rxn01828; conditional)
  requires: L-arabonate dehydratase (EC 4.2.1.25) OR L-arabinonate dehydratase (EC 4.2.1.25)
2-dehydro-3-deoxy-L-arabinonate <=> Pyruvate + Glycolaldehyde (rxn01307; conditional)
Pyruvate + Tartronate semialdehyde <=> 2-Dehydro-3-deoxy-D-glucarate (rxn02346; conditional)
  requires: 2-dehydro-3-deoxyglucarate aldolase (EC 4.1.2.20)
2-dehydro-3-deoxy-L-arabinonate => H2O + 2,5-Dioxopentanoate (rxn01633; conditional)
  requires: L-2-keto-3-deoxyarabonate dehydratase (EC 4.2.1.43)
H2O + L-Gulonolactone <=> H+ + Gulonate (rxn02100; conditional)
NADP + L-Gulonolactone <=> NADPH + H+ + Glucurone (rxn02278; conditional)
  requires: glucuronolactone reductase (EC 1.1.1.20)
H2O + Glucurone <=> H+ + Glucuronate (rxn01081; conditional)
O2 + L-Gulonolactone => H2O2 + L-xylo-Hexulonolactone (rxn02279; conditional)
  requires: L-gulono-1,4-lactone oxidase (EC 1.1.3.8) OR L-gulonolactone oxidase (EC 1.1.3.8)
L-Ascorbate + H+ <=> L-xylo-Hexulonolactone (rxn00449; conditional)
  requires: L-gulono-1,4-lactone oxidase (EC 1.1.3.8) OR L-gulonolactone oxidase (EC 1.1.3.8)
3 H+ + 2 Ascorbate radical <=> L-Ascorbate + Dehydroascorbate (rxn02280; conditional)
  requires: L-ascorbate peroxidase (EC 1.11.1.11)
L-Ascorbate + Protein N-pros-phosphohistidine <=> Protein histidine + L-Ascorbate 6-phosphate (rxn07486; conditional)
H2O + L-Ascorbate 6-phosphate => 3-keto-L-gulonate-6-phosphate (rxn07492; conditional)
  requires: Probable L-ascorbate-6-phosphate lactonase UlaG (EC 3.1.1.-) (L-ascorbate utilization protein G)
D-Mucic acid => H2O + 5-Dehydro-4-deoxy-D-glucarate (rxn03887; conditional)
  requires: D-galactarate dehydratase (EC 4.2.1.42)
H+ + 5-Dehydro-4-deoxy-D-glucarate => H2O + CO2 + 2,5-Dioxopentanoate (rxn01634; conditional)
  requires: 5-dehydro-4-deoxyglucarate dehydratase (EC 4.2.1.41)
GDP-mannose <=> GDP-L-gulose (rxn07487; conditional)
GDP-L-gulose <=> GDP-L-galactose (rxn07488; conditional)
H2O + UDPglucuronate <=> UDP + H+ + Glucuronate (rxn14144; conditional)
O2 + L-Inositol => H2O + H+ + beta-D-Glucuronic acid (rxn15151; gapfilling)
NAD + beta-L-Arabinose <=> NADH + H+ + L-Arabinono-1,4-lactone (rxn15236; gapfilling)
NAD + alpha-L-Arabinose <=> NADH + H+ + L-Arabinono-1,4-lactone (rxn15237; gapfilling)
H2O + UDPglucuronate => UDP + H+ + beta-D-Glucuronic acid (rxn15770; gapfilling)
O2 + L-Galactono-1,4-lactone <=> H2O2 + L-Ascorbate + H+ (rxn00445; conditional)
L-Ascorbate + H+ + 2 Cytochrome c3+ <=> 2 Cytochrome c2+ + Dehydroascorbate (rxn07494; conditional)
D-Glucarate => H2O + 5-Dehydro-4-deoxy-D-glucarate (rxn01989; conditional)
  requires: Glucarate dehydratase (EC 4.2.1.40)
5-Dehydro-4-deoxy-D-glucarate <=> Pyruvate + Tartronate semialdehyde (rxn01990; conditional)
  requires: 2-dehydro-3-deoxyglucarate aldolase (EC 4.1.2.20)
2 H2O + NAD + Glucurone => NADH + 3 H+ + D-Glucarate (rxn02122; conditional)
  requires: D-Glucuronolactone:NAD+ oxidoreductase (EC 1.2.1.3)
D-Glucarate => H2O + 2-Dehydro-3-deoxy-D-glucarate (rxn07845; conditional)
  requires: Glucarate dehydratase (EC 4.2.1.40)
H2O + L-Galactono-1,4-lactone <=> H+ + L-Galactonate (rxn07495; gapfilling)
H2O + Glucurone => H+ + beta-D-Glucuronic acid (rxn15214; gapfilling)
2 H2O + NAD + Glucurone => NADH + 3 H+ + Glucarate (rxn32113; gapfilling)
Glucarate => H2O + 5-Dehydro-4-deoxy-D-glucarate (rxn32232; gapfilling)

These steps belong to the pathway Ascorbate and aldarate metabolism.